Candidate Homo sapiens genes, from OCR of the figure and alias matching: FGF1, FGF7, FGFR1, FGFR2

Caption: *Bias-corrected CI from bootstrap analysis. n = Number of cases/number of controls; ref, reference.
Paper: Genetic Variants in the Fibroblast Growth Factor Pathway as Potential Markers of Ovarian Cancer Risk, Therapeutic Response, and Clinical Outcome. Qing H. Meng, et al. Clin Chem. ;60(1):222-232. PMC4437198, Fig. 1
Pathway figure: Genetic Variants in the Fibroblast Growth Factor Pathway as Potential Markers of Ovarian Cancer Risk, Therapeutic Response, and Clinical Outcome
